Gibberellin A29-catabolite (cpd08653) in ModelSEED biochemistry

formula C19H20O6, charge -2, mass 344.0; SMILES C=C1C[C@]23C[C@@]1(O)CC[C@H]2C1=CC(=O)C[C@@](C)(C(=O)[O-])[C@H]1[C@@H]3C(=O)[O-]; InChIKey CFYSKMXAQIWPNE-SBECISRQSA-L

Synonyms: GA29-catabolite

KEGG C11855; MetaCyc CPD-251

Formed in:
- Gibberellin A29 <=> 3 H+ + Gibberellin A29-catabolite (rxn04217, EC 1.14.11.13)
- O2 + 2-Oxoglutarate + Gibberellin A29 => H2O + CO2 + Succinate + H+ + Gibberellin A29-catabolite (rxn21782, EC 1.14.11.-)
- O2 + 2-Oxoglutarate + Gibberellin A29 => CO2 + Succinate + Gibberellin A29-catabolite (rxn30776)